3-methyl-2-oxobutanoate hydroxymethyltransferase (ECM31, UniProt P38122)

Organism: Saccharomyces cerevisiae S288C
EC: 2.1.2.11
Copies in the complex: 10

Reactions catalysed:
α-Ketoisovaleric acid + 5,10-Methylene-THF + Water => Tetrahydrofolic acid + 2-dehydropantoate